(+)-3'-hydroxylarreatricin (cpd31432) in ModelSEED biochemistry

formula C18H20O4, charge 0, mass 300.354; SMILES C[C@@H]1[C@H](C)[C@H](c2ccc(O)cc2)O[C@H]1c1ccc(O)c(O)c1; InChIKey HKSHEXWQPGOEAT-ZKINDDDQSA-N

Synonyms: 4-[(2R,3S,4R,5R)-5-(4-hydroxyphenyl)-3,4-dimethyltetrahydrofuran-2-yl]benzene-1,2-diol

MetaCyc CPD-14401; ChEBI 67154

Formed in:
- O2 + Donor-H2 + (+)-Larreatricin <=> H2O + Acceptor + (+)-3'-hydroxylarreatricin (rxn45261, EC 1.14.99.47)
- O2 + 2 H+ + Donor-H2 + (+)-Larreatricin <=> H2O + Sulfur-Acceptors + (+)-3'-hydroxylarreatricin (rxn50273)